Pathway: L-arginine biosynthesis
Organism: Listeria welshimeri serovar 6b (strain ATCC 35897 / DSM 20650 / CCUG 15529 / CIP 8149 / NCTC 11857 / SLCC 5334 / V8)

Class: Amino-acid biosynthesis

Regulator: Arginine repressor, gene argR (lwe1382), UniProt A0AIG8
  Location: Cytoplasm
  Function: Regulates arginine biosynthesis genes.

Sub-pathway: N(2)-acetyl-L-ornithine from L-glutamate
Step 2 of 4: Acetylglutamate kinase, gene argB (lwe1602), UniProt A0AJ38, EC 2.7.2.8
  N-acetyl-L-glutamate + ATP = N-acetyl-L-glutamyl 5-phosphate + ADP [RHEA:14629]
  Location: Cytoplasm
  Function: Catalyzes the ATP-dependent phosphorylation of N-acetyl-L-glutamate.
  Evidence for the pathway: by sequence model
Step 3 of 4: N-acetyl-gamma-glutamyl-phosphate reductase, gene argC (lwe1604), UniProt A0AJ40, EC 1.2.1.38
  N-acetyl-L-glutamate 5-semialdehyde + phosphate + NADP(+) = N-acetyl-L-glutamyl 5-phosphate + NADPH + H(+) [RHEA:21588]
  Location: Cytoplasm
  Function: Catalyzes the NADPH-dependent reduction of N-acetyl-5-glutamyl phosphate to yield N-acetyl-L-glutamate 5-semialdehyde.
  Evidence for the pathway: by sequence model

Sub-pathway: carbamoyl phosphate from bicarbonate
Step 1 of 1: Carbamoyl phosphate synthase large chain, gene carB (lwe1854), UniProt A0AJU0, EC 6.3.4.16, 6.3.5.5
  hydrogencarbonate + L-glutamine + 2 ATP + H2O = carbamoyl phosphate + L-glutamate + 2 ADP + phosphate + 2 H(+) [RHEA:18633]
  hydrogencarbonate + NH4(+) + 2 ATP = carbamoyl phosphate + 2 ADP + phosphate + 2 H(+) [RHEA:18029]
  Cofactors: Mg(2+), Mn(2+)
  Function: Large subunit of the glutamine-dependent carbamoyl phosphate synthetase (CPSase). CPSase catalyzes the formation of carbamoyl phosphate from the ammonia moiety of glutamine, carbonate, and phosphate donated by ATP, constituting the first step of 2 biosynthetic pathways, one leading to arginine and/or urea and the other to pyrimidine nucleotides. The large subunit (synthetase) binds the substrates ammonia (free or transferred from glutamine from the small subunit), hydrogencarbonate and ATP and carries out an ATP-coupled ligase reaction, activating hydrogencarbonate by forming carboxy phosphate which reacts with ammonia to form carbamoyl phosphate.
  Evidence for the pathway: by sequence model

Sub-pathway: L-arginine from L-ornithine and carbamoyl phosphate
Step 2 of 3: Argininosuccinate synthase, gene argG (lwe2111), UniProt A0AKJ7, EC 6.3.4.5
  L-citrulline + L-aspartate + ATP = 2-(N(omega)-L-arginino)succinate + AMP + diphosphate + H(+) [RHEA:10932]
  Location: Cytoplasm
  Evidence for the pathway: by sequence model
Step 3 of 3: Argininosuccinate lyase, gene argH (lwe2112), UniProt A0AKJ8, EC 4.3.2.1
  2-(N(omega)-L-arginino)succinate = fumarate + L-arginine [RHEA:24020]
  Location: Cytoplasm
  Evidence for the pathway: by sequence model
